xanomeline
Rattus norvegicus, Comparative Toxicogenomics Database, MeSH C075257

Xanomeline results in increased expression of mRNA:
- Egr1, Fos (PMID 11313039)

Interactions in context:
- xanomeline binds to and results in increased activity of [CHRM1 protein binds to CHRM4 protein] (PMID 21211109)
